Variant: ASXL1 mutation
KEGG variant 171023v1, Homo sapiens
Type: Loss of function
Gene: ASXL1  polycomb group protein ASXL1 isoform 1

## Variations
* mutations; OmimVar: 612990

## Networks
* Epigenetic regulation by Polycomb complexes (nt06523)

## Diseases
* Myelodysplastic syndrome (H01481)
* Bohring-Opitz syndrome (H02047)

## References
* Hoischen A et al. De novo nonsense mutations in ASXL1 cause Bohring-Opitz syndrome. Nat Genet 43:729-31 (2011) doi:10.1038/ng.868
* Gelsi-Boyer V et al. Mutations of polycomb-associated gene ASXL1 in myelodysplastic syndromes and chronic myelomonocytic leukaemia. Br J Haematol 145:788-800 (2009) doi:10.1111/j.1365-2141.2009.07697.x
